Amdoxovir (USAN/INN)
KEGG drug D02890

Properties:
Formula: C9H12N6O3
Exact mass: 252.0971
Mol weight: 252.23

Efficacy:
Antiviral, Reverse transcriptase inhibitor

Targets:
HIV-1 reverse transcriptase

Pathways of the targets:
Viral genome structure (ko03230)
Viral replication (ko03240)
Viral life cycle - HIV-1 (ko03250)

Class:
Antiviral
DG01890  Nucleoside reverse transcriptase inhibitor (NRTI)
DG03107  Anti-HIV agent
DG01656  HIV reverse transcriptase inhibitor

Classification:
Drug groups > Antiviral > DG01890  Nucleoside reverse transcriptase inhibitor (NRTI)
Drug groups > Antiviral > DG03107  Anti-HIV agent > DG01656  HIV reverse transcriptase inhibitor
Antimicrobials > Antivirals > Genome replication inhibitor > HIV reverse transcriptase inhibitor

Cross-references:
CAS: 145514-04-1
PubChem: 17397047
LigandBox: D02890
